Bufanolide
KEGG compound C19660

Properties:
* Formula: C24H38O2
* Exact mass: 358.2872
* Mol weight: 358.5573

Comment:
* Generic compound

Cross-references:
* PubChem: 135626128
